Pyridoxal 5'-phosphate salvage in Cupriavidus pinatubonensis (strain JMP 134 / LMG 1197) (Cupriavidus necator (strain JMP 134))

Class: Cofactor metabolism

Sub-pathway: pyridoxal 5'-phosphate from pyridoxamine 5'-phosphate
Step 1 of 1: Pyridoxine/pyridoxamine 5'-phosphate oxidase, gene pdxH (Reut_A0815), UniProt Q474I9, EC 1.4.3.5
  pyridoxamine 5'-phosphate + O2 + H2O = pyridoxal 5'-phosphate + H2O2 + NH4(+) [RHEA:15817]
  pyridoxine 5'-phosphate + O2 = pyridoxal 5'-phosphate + H2O2 [RHEA:15149]
  Cofactors: FMN
  Evidence for the pathway: by sequence model

Sub-pathway: pyridoxal 5'-phosphate from pyridoxine 5'-phosphate
Step 1 of 1: Pyridoxine/pyridoxamine 5'-phosphate oxidase, gene pdxH (Reut_A0815), UniProt Q474I9, EC 1.4.3.5
  pyridoxamine 5'-phosphate + O2 + H2O = pyridoxal 5'-phosphate + H2O2 + NH4(+) [RHEA:15817]
  pyridoxine 5'-phosphate + O2 = pyridoxal 5'-phosphate + H2O2 [RHEA:15149]
  Cofactors: FMN
  Evidence for the pathway: by sequence model
